Exploiting Immunometabolism and T Cell Function for Solid Organ Transplantation
Exploiting Immunometabolism and T Cell Function for Solid Organ Transplantation. Jennifer B Allocco, et al. Cell Immunol. ;351:104068-104068. PMC7150626, F1

T Cell Metabolism. Upon uptake, glucose is converted into G6P before further metabolism via glycolysis, the TCA cycle and oxidative phosphorylation, or the pentose phosphate pathway. Metabolism of glutamine is mitochondria-dependent, where glutamine is converted to glutamate, and then the TCA substrate α-ketoglutarate. Fatty acids transported into the cell are converted into acyl-CoA, which combines with carnitine in order to cross the OMM. Once in the mitochondria, acyl-CoA undergoes beta-oxidation, producing acetyl-CoA for the TCA cycle and an acyl-CoA with two fewer carbons for another cycle of beta-oxidation. Importantly, the TCA cycle and pentose phosphate pathway are amphibolic rather than strictly catabolic, and a T cell remains able to undergo both anabolic and catabolic processes at once, such as glycolysis and fatty acid synthesis. A hallmark of both amphibiolic processes is the production of energy rich e- carriers, which are shuttled to the inner mitochondrial membrane and the electron transport chain to undergo oxidative phosphorylation. Transporters are indicated in blue, and enzymes are indicated in red. Abbreviations: acetyl-CoA carboxylase (ACC), alanine-serine-cysteine transporter 2 (ASCT2), fatty acid synthase (FASN), glucose 6 phosphate (G6P), inner mitochondrial membrane (IMM), lactate dehydrogenase (LDH), outer mitochondrial membrane (OMM).
